Reaction: octadecanoyl-CoA + H(+) + O2 + NADPH = (9Z)-octadecenoyl-CoA + NADP(+) + 2 H2O
Mass and charge balanced.

The same reaction in each source database:
- BiGG: 2 H2O H2O + Nicotinamide adenine dinucleotide phosphate + Octadecenoyl-CoA (n-C18:1CoA) = H+ + Nicotinamide adenine dinucleotide phosphate - reduced + O2 O2 + Stearoyl-CoA (n-C18:0CoA)
- KEGG: Stearoyl-CoA + NADPH + H+ + Oxygen <=> Oleoyl-CoA + NADP+ + 2 H2O
- MetaCyc: stearoyl-CoA + NADPH + dioxygen + H+ => oleoyl-CoA + NADP+ + 2 H2O
- Rhea: octadecanoyl-CoA + NADPH + O2 + H(+) = (9Z)-octadecenoyl-CoA + NADP(+) + 2 H2O
- ModelSEED: NADPH + O2 + 2 H+ + strcoa = 2 H2O + NADP + Octadecenoyl-CoA
- VMH: O2 + h + Nicotinamide adenine dinucleotide phosphate - reduced + Stearoyl-CoA (n-C18:0CoA) => 2 Water + Nicotinamide adenine dinucleotide phosphate + Octadecenoyl-CoA (n-C18:1CoA)

Names: Stearoyl CoA desaturase n C180CoA n C181CoA; stearoyl-CoA desaturase (n-C18:0CoA -> n-C18:1CoA); DESAT18; stearoyl-CoA 9-desaturase; stearoyl-CoA 9-desaturase (NADPH)
EC numbers: 1.14.19.-; 1.14.19.1 (stearoyl-CoA 9-desaturase); 1.14.19.M26; 1.14.19.n4 (stearoyl-CoA 9-desaturase (NADPH))
Source identifiers: BiGG DESAT18, KEGG R12048, MetaCyc RXN-20779, Rhea 37971, ModelSEED rxn09458, VMH HMR_2294
MetaNetX MNXR197329
